LINC00917 (Homo sapiens): relations recorded in Comparative Toxicogenomics Database

LINC00917 is affected by 2,3,7,8-tetrachlorodibenzodioxine [PMID 26159488]; benzo[a]pyrene [PMID 27901495]; endosulfan [PMID 26159488]; valproic acid [PMID 29154799].